Pathway figure: Biogenesis of 24 nt siRNAs and their role in RNA-directed DNA methylation
Paper: Identification of Pol IV and RDR2-dependent precursors of 24 nt siRNAs guiding de novo DNA methylation in Arabidopsis. Todd Blevins, et al. eLife. 2015;4:e09591. PMC4716838, F1
Possible Homo sapiens genes, matched automatically to the figure's text: AGO4

Caption: A simplified cartoon of the RNA-directed DNA methylation pathway. Polymerase (Pol) IV and RNA-dependent RNA polymerase (RDR2) physically associate and are required for the synthesis of double-stranded RNAs (dsRNA) that are diced by DICER-like 3 (DCL3) into 24 nt siRNA duplexes. Upon loading into Argonaute 4 (AGO4), the siRNA-AGO4 complex finds its target sites by binding to Pol V transcripts and by interacting with the C-terminal domain (CTD) of the Pol V largest subunit. The cytosine methyltransferase DRM2 is ultimately recruited to Pol V-transcribed loci, resulting in de novo cytosine methylation in all sequence contexts (CG, CHG and CHH; where H represents a nucleotide other than G).DOI: http://dx.doi.org/10.7554/eLife.09591.003
